MNXR200137: reaction in the MetaNetX namespace

Reaction: Erinacine C + NADP(+) = erinacine B + H(+) + NADPH
Mass and charge balanced.
EC numbers: 1.1.1

The same reaction in each source database:
- MetaCyc RXN-23579: erinacine C + NADP+ <= erinacine B + NADPH + H+
